Tetrahydrofolate interconversion in Caenorhabditis briggsae

Class: One-carbon metabolism

Member: Serine hydroxymethyltransferase, gene mel-32, UniProt Q60V73, EC 2.1.2.1
  (6R)-5,10-methylene-5,6,7,8-tetrahydrofolate + glycine + H2O = (6S)-5,6,7,8-tetrahydrofolate + L-serine [RHEA:15481]
  Cofactors: pyridoxal 5'-phosphate
  Function: Interconversion of serine and glycine.
